Text mining of the figure suggests these Homo sapiens genes: PML, PTMS, IGF1R

Caption: Wild-type p53 is expressed at low levels and inactive in most cells. However, p53 is stabilized and activated in response to DNA damage, aberrant oncogene signaling, and other stresses that could potentially drive a normal cell towards tumorigenesis. P53 that is stabilized and activated in response to these stresses can promote survival, senescence, or apoptosis. Factors that can determine the choice of response to p53 are listed.
Paper: The IGF-1R/AKT pathway determines cell fate in response to p53. Lei Duan, et al. Transl Cancer Res. 2016 Dec;5(6):664-675. PMC5617345, Fig 1
Pathway figure: IGF-1R/AKT pathway determines cell fate in response to p53
